CHMP2B: innate immunity interactions
Curated in InnateDB. Organism: Homo sapiens.

- CHMP2B interacts with EGR1 (physical association; CHMP2B dna). chromatin immunoprecipitation assay, prostate cancer cell line, PMID 19032775